EC 3.4.21.B28: fibroblast activation protein alpha subunit (BRENDA) (part 2 of 4)
Reaction: fibroblast activation protein requires substrates with Pro at P1 and Gly or D-amino acids at P2. Met-alpha2-antiplasmin is cleaved N-terminally at Pro3-Leu4 and Pro12-Asn13 into Asn-alpha2-antiplasmin that is rapidly cross-linked to fibrin and protects it from digestion by plasmin
Ki in Homo sapiens: 0.00216 mM for Ser-ProP(OPh)2 (in 25 mM Tris, containing 140 mM NaCl and 10 mM KCl, pH 7.9) [Gilmore 2006]; 0.00259 mM for Tyr-ProP(OPh)2 (in 25 mM Tris, containing 140 mM NaCl and 10 mM KCl, pH 7.9) [Gilmore 2006]; 0.00327 mM for Gly-ProP(OPh)2 (in 25 mM Tris, containing 140 mM NaCl and 10 mM KCl, pH 7.9) [Gilmore 2006]; 0.00363 mM for Val-ProP(OPh)2 (in 25 mM Tris, containing 140 mM NaCl and 10 mM KCl, pH 7.9) [Gilmore 2006]; 0.0046 mM for Pro-ProP(OPh)2 (in 25 mM Tris, containing 140 mM NaCl and 10 mM KCl, pH 7.9) [Gilmore 2006]; 0.006 mM for Leu-Pro-PO(OPh)2 (in 25 mM Tris, containing 140 mM NaCl and 10 mM KCl, pH 7.9) [Gilmore 2006]; 0.0062 mM for Val-boro-Pro (mutant enzyme A657D, at 23°C in 50 mM Tris (pH 7.4), 100 mM NaCl, and 1 mM EDTA) [Meadows 2007]; 0.0062 mM for Val-boro-Pro (wild type enzyme, at 23°C in 50 mM Tris (pH 7.4), 100 mM NaCl, and 1 mM EDTA) [Meadows 2007]; 0.014 mM for Ile-boro-Pro (mutant enzyme A657D, at 23°C in 50 mM Tris (pH 7.4), 100 mM NaCl, and 1 mM EDTA) [Meadows 2007]; 0.014 mM for Ile-boro-Pro (wild type enzyme, at 23°C in 50 mM Tris (pH 7.4), 100 mM NaCl, and 1 mM EDTA) [Meadows 2007]; 0.023 mM for acetyl-Gly-boro-Pro (mutant enzyme A657D, at 23°C in 50 mM Tris (pH 7.4), 100 mM NaCl, and 1 mM EDTA) [Meadows 2007]; 0.023 mM for acetyl-Gly-boro-Pro (wild type enzyme, at 23°C in 50 mM Tris (pH 7.4), 100 mM NaCl, and 1 mM EDTA) [Meadows 2007]; 0.034 mM for Val-Pro-CN (mutant enzyme A657D, at 23°C in 50 mM Tris (pH 7.4), 100 mM NaCl, and 1 mM EDTA) [Meadows 2007]; 0.034 mM for Val-Pro-CN (wild type enzyme, at 23°C in 50 mM Tris (pH 7.4), 100 mM NaCl, and 1 mM EDTA) [Meadows 2007]; 0.84 mM for Ile-Pro-CN (mutant enzyme A657D, at 23°C in 50 mM Tris (pH 7.4), 100 mM NaCl, and 1 mM EDTA) [Meadows 2007]; 0.84 mM for Ile-Pro-CN (wild type enzyme, at 23°C in 50 mM Tris (pH 7.4), 100 mM NaCl, and 1 mM EDTA) [Meadows 2007]; 6.8 mM for acetyl-Gly-Pro-CN (mutant enzyme A657D, at 23°C in 50 mM Tris (pH 7.4), 100 mM NaCl, and 1 mM EDTA) [Meadows 2007]; 6.8 mM for acetyl-Gly-Pro-CN (wild type enzyme, at 23°C in 50 mM Tris (pH 7.4), 100 mM NaCl, and 1 mM EDTA) [Meadows 2007]; 0.0000075 mM for [(2R)-1-[(1-oxo-1,3-dihydro-2H-isoindol-2-yl)acetyl]pyrrolidin-2-yl]-9-boronic acid (in 50 mM Tris-HCl, 100 mM NaCl, pH 7.4, at 23°C) [Tran 2007]; 0.000012 mM for [(2R)-1-[N-[(2,6-dichlorophenyl)carbonyl]glycyl]-9-pyrrolidin-2-yl]boronic acid (in 50 mM Tris-HCl, 100 mM NaCl, pH 7.4, at 23°C) [Tran 2007]; 0.000014 mM for [(2R)-1-[N-(cyclohexylcarbonyl)glycyl]pyrrolidin-2-yl]-9-boronic acid (in 50 mM Tris-HCl, 100 mM NaCl, pH 7.4, at 23°C) [Tran 2007]
Ki in Homo sapiens: 0.00002 mM for [(2R)-1-[N-(cyclopentylcarbonyl)glycyl]pyrrolidin-2-yl]-9-boronic acid (in 50 mM Tris-HCl, 100 mM NaCl, pH 7.4, at 23°C) [Tran 2007]; 0.000023 mM for [(2R)-1-(N-acetylglycyl)pyrrolidin-2-yl]boronic acid (in 50 mM Tris-HCl, 100 mM NaCl, pH 7.4, at 23°C) [Tran 2007]; 0.000029 mM for [(2R)-1-[N-[(2,5-dichlorophenyl)carbonyl]glycyl]-9-pyrrolidin-2-yl]boronic acid (in 50 mM Tris-HCl, 100 mM NaCl, pH 7.4, at 23°C) [Tran 2007]; 0.000051 mM for [(2R)-1-[N-(2-methylpropanoyl)glycyl]pyrrolidin-2-yl]-9-boronic acid (in 50 mM Tris-HCl, 100 mM NaCl, pH 7.4, at 23°C) [Tran 2007]; 0.000094 mM for [(2R)-1-(4-oxo-4-phenylbutanoyl)pyrrolidin-2-yl]boronic acid (in 50 mM Tris-HCl, 100 mM NaCl, pH 7.4, at 23°C) [Tran 2007]; 0.000142 mM for [(2R)-1-[N-(phenylcarbonyl)glycyl]pyrrolidin-2-yl]-9-boronic acid (in 50 mM Tris-HCl, 100 mM NaCl, pH 7.4, at 23°C) [Tran 2007]; 0.000146 mM for N-[2-[(2R)-2-(dihydroxyboranyl)pyrrolidin-1-yl]-2-oxoethyl]-9-N-methyl-5-oxoprolinamide (in 50 mM Tris-HCl, 100 mM NaCl, pH 7.4, at 23°C) [Tran 2007]; 0.000161 mM for [(2R)-1-(N-acetyl-N-methylglycyl)pyrrolidin-2-yl]boronic acid (in 50 mM Tris-HCl, 100 mM NaCl, pH 7.4, at 23°C) [Tran 2007]; 0.000191 mM for [(2R)-1-[N-methyl-N-(phenylcarbonyl)glycyl]pyrrolidin-2-yl]-9-boronic acid (in 50 mM Tris-HCl, 100 mM NaCl, pH 7.4, at 23°C) [Tran 2007]; 0.000246 mM for [(2R)-1-[N-(methylsulfonyl)glycyl]pyrrolidin-2-yl]-9-boronic acid (in 50 mM Tris-HCl, 100 mM NaCl, pH 7.4, at 23°C) [Tran 2007]; 0.000265 mM for [(2R)-1-[N-methyl-N-(2-methylpropanoyl)glycyl]pyrrolidin-2-yl]-9-boronic acid (in 50 mM Tris-HCl, 100 mM NaCl, pH 7.4, at 23°C) [Tran 2007]; 0.00035 mM for [(2R)-1-(N-acetyl-L-alanyl)pyrrolidin-2-yl]boronic acid (in 50 mM Tris-HCl, 100 mM NaCl, pH 7.4, at 23°C) [Tran 2007]; 0.000751 mM for [(2R)-1-[N-(2,2-dimethylpropanoyl)glycyl]pyrrolidin-2-yl]-9-boronic acid (in 50 mM Tris-HCl, 100 mM NaCl, pH 7.4, at 23°C) [Tran 2007]; 0.0029 mM for [(2R)-1-[(2-oxopyridin-1(2H)-yl)acetyl]pyrrolidin-2-yl]-9-boronic acid (in 50 mM Tris-HCl, 100 mM NaCl, pH 7.4, at 23°C) [Tran 2007]; 0.000023 mM for acetyl-Gly-Pro-boronic acid [Edosada 2006a]; 0.014 mM for FRQLTSG-pipecolinyl-NQEQV (pH 7.5, 22°C) [Lee 2009]; 0.0145 mM for Phe-Gly-8-amino-3,6-dioxaoctanoyl-Gly-pipecolinyl-NQGQV (pH 7.5, 22°C) [Lee 2009]; 0.015 mM for Phe-Arg-8-amino-3,6-dioxaoctanoyl-Gly-pipecolinyl-NQEQV (pH 7.5, 22°C) [Lee 2009]; 0.0538 mM for Phe-Arg-8-amino-3,6-dioxaoctanoyl-Gly-(S)-fluoropyrrolidide (pH 7.5, 22°C) [Lee 2009]
Ki in Homo sapiens: 0.0553 mM for Phe-Arg-8-amino-3,6-dioxaoctanoyl-Gly-(R)-fluoropyrrolidide (pH 7.5, 22°C) [Lee 2009]; 0.057 mM for Phe-Gly-8-amino-3,6-dioxaoctanoyl-Gly-pipecolinyl-NQEQV (pH 7.5, 22°C) [Lee 2009]; 0.068 mM for Phe-Arg-8-amino-3,6-dioxaoctanoyl-Gly-pyrrolidide (pH 7.5, 22°C) [Lee 2009]; 0.264 mM for Phe-Arg-8-amino-3,6-dioxaoctanoyl-Gly-piperidide (pH 7.5, 22°C) [Lee 2009]; 0.703 mM for Phe-Gly-8-amino-3,6-dioxaoctanoyl-Gly-pyrrolidide (pH 7.5, 22°C) [Lee 2009]; 0.0000018 mM for acetyl-Arg-(8-amino-3,6-dioxaoctanoic acid)-Gly-L-boroPro (in 25 mM sodium phosphate buffer, pH 7.5, containing 1.0 mM EDTA and 2% (v/v) methanol, at 22°C) [Lee 2011]; 0.0000027 mM for acetyl-Arg-(8-amino-3,6-dioxaoctanoic acid)-Ser-Gly-L-boroPro (in 25 mM sodium phosphate buffer, pH 7.5, containing 1.0 mM EDTA and 2% (v/v) methanol, at 22°C) [Lee 2011]; 0.0000057 mM for acetyl-Arg-(8-amino-3,6-dioxaoctanoic acid)-D-Ala-L-boroPro (in 25 mM sodium phosphate buffer, pH 7.5, containing 1.0 mM EDTA and 2% (v/v) methanol, at 22°C) [Lee 2011]; 0.0000172 mM for acetyl-Arg-Gly-Gly-L-boroPro (in 25 mM sodium phosphate buffer, pH 7.5, containing 1.0 mM EDTA and 2% (v/v) methanol, at 22°C) [Lee 2011]; 0.0000207 mM for acetyl-Gly-L-boroPro (in 25 mM sodium phosphate buffer, pH 7.5, containing 1.0 mM EDTA and 2% (v/v) methanol, at 22°C) [Lee 2011]; 0.001377 mM for acetyl-Arg-(8-amino-3,6-dioxaoctanoic acid)-D-Asp-L-boroPro (in 25 mM sodium phosphate buffer, pH 7.5, containing 1.0 mM EDTA and 2% (v/v) methanol, at 22°C) [Lee 2011]
IC50 in Homo sapiens: 0.00004 mM for Talabostat [O'Brien 2008]; 0.091 mM for Phe-Arg-(8-amino-3,6-dioxaoctanoic acid)-Gly-[R]-fluoropyrrolidide (cleavage of Met-alpha2-antiplasmin) [Lee 2009]; 0.0000033 mM for N-[2-(2-cyano-4,4-difluoropyrrolidin-1-yl)-2-oxoethyl]quinoline-4-carboxamide (pH and temperature not specified in the publication) [Jansen 2013]; 0.00007 mM for [(2S)-1-(D-valyl)pyrrolidin-2-yl]boronic acid (pH and temperature not specified in the publication) [Jansen 2013]; 0.000089-0.00037 mM for linagliptin (pH and temperature not specified in the publication) [Jansen 2013]; 0.00074 mM for 7-(but-2-yn-1-yl)-3-methyl-1-[(4-methylquinazolin-2-yl)methyl]-8-(piperazin-1-yl)-3,7-dihydro-1H-purine-2,6-dione (pH and temperature not specified in the publication) [Jansen 2013]; 0.0012 mM for 7-(but-2-yn-1-yl)-1-[(4-methoxyquinazolin-2-yl)methyl]-3-methyl-8-(piperazin-1-yl)-3,7-dihydro-1H-purine-2,6-dione (pH and temperature not specified in the publication) [Jansen 2013]; 0.0018 mM for 7-(but-2-yn-1-yl)-3-methyl-8-(piperazin-1-yl)-1-(quinazolin-2-ylmethyl)-3,7-dihydro-1H-purine-2,6-dione (pH and temperature not specified in the publication) [Jansen 2013]; 0.0019 mM for 7-(but-2-yn-1-yl)-3-methyl-1-[(4-methylquinazolin-2-yl)methyl]-8-(3-oxopiperazin-1-yl)-3,7-dihydro-1H-purine-2,6-dione (pH and temperature not specified in the publication) [Jansen 2013]; 0.0026 mM for saxagliptin (pH and temperature not specified in the publication) [Jansen 2013]; 0.0033 mM for 7-(but-2-yn-1-yl)-8-[(3S)-3-(hydroxymethyl)-5-oxopiperazin-1-yl]-3-methyl-1-[(4-methylquinazolin-2-yl)methyl]-3,7-dihydro-1H-purine-2,6-dione (pH and temperature not specified in the publication) [Jansen 2013]; 0.0058 mM for 7-(but-2-yn-1-yl)-1-[(4-methoxyquinazolin-2-yl)methyl]-3-methyl-8-(3-oxopiperazin-1-yl)-3,7-dihydro-1H-purine-2,6-dione (pH and temperature not specified in the publication) [Jansen 2013]; 0.00752 mM for dutogliptin (pH and temperature not specified in the publication) [Jansen 2013]; 0.01 mM for 7-(but-2-yn-1-yl)-3-methyl-1-[(4-methylquinazolin-2-yl)methyl]-8-(piperidin-1-yl)-3,7-dihydro-1H-purine-2,6-dione (pH and temperature not specified in the publication) [Jansen 2013]; 0.01 mM for N-[(3R)-1-[7-(but-2-yn-1-yl)-3-methyl-1-[(4-methylquinazolin-2-yl)methyl]-2,6-dioxo-2,3,6,7-tetrahydro-1H-purin-8-yl]piperidin-3-yl]acetamide (pH and temperature not specified in the publication) [Jansen 2013]; 0.01 mM for N-[2-([7-(but-2-yn-1-yl)-3-methyl-1-[(4-methylquinazolin-2-yl)methyl]-2,6-dioxo-2,3,6,7-tetrahydro-1H-purin-8-yl]amino)ethyl]acetamide (pH and temperature not specified in the publication) [Jansen 2013]
IC50 in Homo sapiens: 0.01 mM for N-[2-([7-(but-2-yn-1-yl)-3-methyl-1-[(4-methylquinazolin-2-yl)methyl]-2,6-dioxo-2,3,6,7-tetrahydro-1H-purin-8-yl]amino)ethyl]pyridine-4-carboxamide (pH and temperature not specified in the publication) [Jansen 2013]; 0.0103 mM for 7-(but-2-yn-1-yl)-3-methyl-8-(piperazin-1-yl)-1-(quinolin-2-ylmethyl)-3,7-dihydro-1H-purine-2,6-dione (pH and temperature not specified in the publication) [Jansen 2013]; 0.011 mM for 7-(but-2-yn-1-yl)-8-[(8aS)-hexahydropyrrolo[1,2-a]pyrazin-2(1H)-yl]-3-methyl-1-[(4-methylquinazolin-2-yl)methyl]-3,7-dihydro-1H-purine-2,6-dione (pH and temperature not specified in the publication) [Jansen 2013]; 0.0125 mM for 7-(but-2-yn-1-yl)-3-methyl-8-(3-oxopiperazin-1-yl)-1-(pyridin-2-ylmethyl)-3,7-dihydro-1H-purine-2,6-dione (pH and temperature not specified in the publication) [Jansen 2013]; 0.041 mM for 7-(but-2-yn-1-yl)-3-methyl-1-(naphthalen-2-ylmethyl)-8-(piperazin-1-yl)-3,7-dihydro-1H-purine-2,6-dione (pH and temperature not specified in the publication) [Jansen 2013]; 0.05 mM for 7-(but-2-yn-1-yl)-3-methyl-8-(piperazin-1-yl)-1-[4-(1H-pyrazol-1-yl)benzyl]-3,7-dihydro-1H-purine-2,6-dione (pH and temperature not specified in the publication) [Jansen 2013]; 0.05 mM for 1-[(4-methoxyquinazolin-2-yl)methyl]-3-methyl-7-(4-methylpent-3-en-1-yl)-8-(3-oxopiperazin-1-yl)-3,7-dihydro-1H-purine-2,6-dione (pH and temperature not specified in the publication) [Jansen 2013]; 0.073 mM for vildagliptin (pH and temperature not specified in the publication) [Jansen 2013]; 0.1 mM for sitagliptin (above, pH and temperature not specified in the publication) [Jansen 2013]; 0.1 mM for alogliptin (above, pH and temperature not specified in the publication) [Jansen 2013]; 0.1 mM for 7-(but-2-yn-1-yl)-8-ethoxy-3-methyl-1-[(4-methylquinazolin-2-yl)methyl]-3,7-dihydro-1H-purine-2,6-dione (above, pH and temperature not specified in the publication) [Jansen 2013]; 0.1 mM for N2-[7-(but-2-yn-1-yl)-3-methyl-1-[(4-methylquinazolin-2-yl)methyl]-2,6-dioxo-2,3,6,7-tetrahydro-1H-purin-8-yl]glycinamide (above, pH and temperature not specified in the publication) [Jansen 2013]; 0.1 mM for 7-(but-2-yn-1-yl)-1-[[2-(hydroxymethyl)-1,3-thiazol-4-yl]methyl]-3-methyl-8-(piperazin-1-yl)-3,7-dihydro-1H-purine-2,6-dione (above, pH and temperature not specified in the publication) [Jansen 2013]; 0.1 mM for 1-benzyl-7-(but-2-yn-1-yl)-3-methyl-8-(piperazin-1-yl)-3,7-dihydro-1H-purine-2,6-dione (above, pH and temperature not specified in the publication) [Jansen 2013]
IC50 in Homo sapiens: 0.1 mM for 3-[[7-(but-2-yn-1-yl)-3-methyl-2,6-dioxo-8-(piperazin-1-yl)-2,3,6,7-tetrahydro-1H-purin-1-yl]methyl]benzonitrile (above, pH and temperature not specified in the publication) [Jansen 2013]; 0.1 mM for 4'-[[7-(but-2-yn-1-yl)-3-methyl-2,6-dioxo-8-(piperazin-1-yl)-2,3,6,7-tetrahydro-1H-purin-1-yl]methyl]biphenyl-2-carbonitrile (above, pH and temperature not specified in the publication) [Jansen 2013]; 0.1 mM for 7-(but-2-yn-1-yl)-3-methyl-1-[(5-methyl-2-phenyl-2H-1,2,3-triazol-4-yl)methyl]-8-(piperazin-1-yl)-3,7-dihydro-1H-purine-2,6-dione (above, pH and temperature not specified in the publication) [Jansen 2013]; 0.1 mM for 7-(but-2-yn-1-yl)-3-methyl-8-(piperazin-1-yl)-1-[4-(1H-1,2,4-triazol-1-yl)benzyl]-3,7-dihydro-1H-purine-2,6-dione (above, pH and temperature not specified in the publication) [Jansen 2013]; 0.1 mM for 7-(but-2-yn-1-yl)-3-methyl-8-(3-oxopiperazin-1-yl)-1-(pyridin-3-ylmethyl)-3,7-dihydro-1H-purine-2,6-dione (above, pH and temperature not specified in the publication) [Jansen 2013]; 0.1 mM for 7-(but-2-yn-1-yl)-3-methyl-8-(3-oxopiperazin-1-yl)-1-(pyridin-4-ylmethyl)-3,7-dihydro-1H-purine-2,6-dione (above, pH and temperature not specified in the publication) [Jansen 2013]; 0.1 mM for 8-[(3R)-3-aminopiperidin-1-yl]-7-(but-2-yn-1-yl)-3-methyl-1-(propan-2-yl)-3,7-dihydro-1H-purine-2,6-dione (above, pH and temperature not specified in the publication) [Jansen 2013]; 0.1 mM for 3,7-dimethyl-8-(3-oxopiperazin-1-yl)-3,7-dihydro-1H-purine-2,6-dione (above, pH and temperature not specified in the publication) [Jansen 2013]; 0.1 mM for 7-(but-2-yn-1-yl)-3-methyl-8-(3-oxopiperazin-1-yl)-3,7-dihydro-1H-purine-2,6-dione (above, pH and temperature not specified in the publication) [Jansen 2013]; 0.1 mM for 1-[(4-methoxyquinazolin-2-yl)methyl]-3,7-dimethyl-8-(3-oxopiperazin-1-yl)-3,7-dihydro-1H-purine-2,6-dione (above, pH and temperature not specified in the publication) [Jansen 2013]
KM in Homo sapiens: 0.46 mM for Ala-Pro-4-trifluoromethylcoumarin-7-amide (pH 7.8, 37°C) [Park 1999]; 0.9 mM for Lys-Pro-4-trifluoromethylcoumarin-7-amide (pH 7.8, 37°C) [Park 1999]; 0.2 mM for Ala-Pro-4-trifluoromethylcoumarin-7-amide (pH 8.5) [Sun 2002]; 0.062 mM for Gly-Pro-7-amido-4-trifluoromethylcoumarin (mutant enzyme A657D, at 23°C in 50 mM Tris (pH 7.4), 100 mM NaCl, and 1 mM EDTA) [Meadows 2007]; 0.087 mM for acetyl-Gly-Pro-7-amido-4-trifluoromethylcoumarin (mutant enzyme A657N, at 23°C in 50 mM Tris (pH 7.4), 100 mM NaCl, and 1 mM EDTA) [Meadows 2007]; 0.091 mM for Gly-Pro-7-amido-4-trifluoromethylcoumarin (mutant enzyme A657Q, at 23°C in 50 mM Tris (pH 7.4), 100 mM NaCl, and 1 mM EDTA) [Meadows 2007]; 0.1 mM for acetyl-Gly-Pro-7-amido-4-trifluoromethylcoumarin (mutant enzyme E203D, at 23°C in 50 mM Tris (pH 7.4), 100 mM NaCl, and 1 mM EDTA) [Meadows 2007]; 0.135 mM for Gly-Pro-7-amido-4-trifluoromethylcoumarin (mutant enzyme A657S, at 23°C in 50 mM Tris (pH 7.4), 100 mM NaCl, and 1 mM EDTA) [Meadows 2007]; 0.14 mM for acetyl-Gly-Pro-7-amido-4-trifluoromethylcoumarin (mutant enzyme E203D/E204D, at 23°C in 50 mM Tris (pH 7.4), 100 mM NaCl, and 1 mM EDTA) [Meadows 2007]; 0.25 mM for Gly-Pro-7-amido-4-trifluoromethylcoumarin (wild type enzyme, at 23°C in 50 mM Tris (pH 7.4), 100 mM NaCl, and 1 mM EDTA) [Meadows 2007]; 0.33 mM for acetyl-Gly-Pro-7-amido-4-trifluoromethylcoumarin (wild type enzyme, at 23°C in 50 mM Tris (pH 7.4), 100 mM NaCl, and 1 mM EDTA) [Meadows 2007]; 0.37 mM for Gly-Pro-7-amido-4-trifluoromethylcoumarin (mutant enzyme N704A, at 23°C in 50 mM Tris (pH 7.4), 100 mM NaCl, and 1 mM EDTA) [Meadows 2007]; 0.38 mM for Gly-Pro-7-amido-4-trifluoromethylcoumarin (mutant enzyme R123A, at 23°C in 50 mM Tris (pH 7.4), 100 mM NaCl, and 1 mM EDTA) [Meadows 2007]; 0.41 mM for Gly-Pro-7-amido-4-trifluoromethylcoumarin (mutant enzyme A657F, at 23°C in 50 mM Tris (pH 7.4), 100 mM NaCl, and 1 mM EDTA) [Meadows 2007]; 0.42 mM for acetyl-Gly-Pro-7-amido-4-trifluoromethylcoumarin (mutant enzyme A657T, at 23°C in 50 mM Tris (pH 7.4), 100 mM NaCl, and 1 mM EDTA) [Meadows 2007]; 0.42 mM for Gly-Pro-7-amido-4-trifluoromethylcoumarin (mutant enzyme A657T, at 23°C in 50 mM Tris (pH 7.4), 100 mM NaCl, and 1 mM EDTA) [Meadows 2007]; 0.43 mM for acetyl-Gly-Pro-7-amido-4-trifluoromethylcoumarin (mutant enzyme A657V, at 23°C in 50 mM Tris (pH 7.4), 100 mM NaCl, and 1 mM EDTA) [Meadows 2007]; 0.44 mM for Gly-Pro-7-amido-4-trifluoromethylcoumarin (mutant enzyme E203D, at 23°C in 50 mM Tris (pH 7.4), 100 mM NaCl, and 1 mM EDTA) [Meadows 2007]
KM in Homo sapiens: 0.45 mM for Gly-Pro-7-amido-4-trifluoromethylcoumarin (mutant enzyme E204D, at 23°C in 50 mM Tris (pH 7.4), 100 mM NaCl, and 1 mM EDTA) [Meadows 2007]; 0.48 mM for acetyl-Gly-Pro-7-amido-4-trifluoromethylcoumarin (mutant enzyme R123K, at 23°C in 50 mM Tris (pH 7.4), 100 mM NaCl, and 1 mM EDTA) [Meadows 2007]; 0.49 mM for Gly-Pro-7-amido-4-trifluoromethylcoumarin (mutant enzyme A657V, at 23°C in 50 mM Tris (pH 7.4), 100 mM NaCl, and 1 mM EDTA) [Meadows 2007]; 0.51 mM for acetyl-Gly-Pro-7-amido-4-trifluoromethylcoumarin (mutant enzyme E204D, at 23°C in 50 mM Tris (pH 7.4), 100 mM NaCl, and 1 mM EDTA) [Meadows 2007]; 0.52 mM for acetyl-Gly-Pro-7-amido-4-trifluoromethylcoumarin (mutant enzyme A657S, at 23°C in 50 mM Tris (pH 7.4), 100 mM NaCl, and 1 mM EDTA) [Meadows 2007]; 0.55 mM for Gly-Pro-7-amido-4-trifluoromethylcoumarin (mutant enzyme E203D/E204D, at 23°C in 50 mM Tris (pH 7.4), 100 mM NaCl, and 1 mM EDTA) [Meadows 2007]; 0.57 mM for acetyl-Gly-Pro-7-amido-4-trifluoromethylcoumarin (mutant enzyme E203A/E204A, at 23°C in 50 mM Tris (pH 7.4), 100 mM NaCl, and 1 mM EDTA) [Meadows 2007]; 0.65 mM for acetyl-Gly-Pro-7-amido-4-trifluoromethylcoumarin (mutant enzyme R123M, at 23°C in 50 mM Tris (pH 7.4), 100 mM NaCl, and 1 mM EDTA) [Meadows 2007]; 0.67 mM for acetyl-Gly-Pro-7-amido-4-trifluoromethylcoumarin (mutant enzyme R123A, at 23°C in 50 mM Tris (pH 7.4), 100 mM NaCl, and 1 mM EDTA) [Meadows 2007]; 0.67 mM for Gly-Pro-7-amido-4-trifluoromethylcoumarin (mutant enzyme R123M, at 23°C in 50 mM Tris (pH 7.4), 100 mM NaCl, and 1 mM EDTA) [Meadows 2007]; 0.69 mM for acetyl-Gly-Pro-7-amido-4-trifluoromethylcoumarin (mutant enzyme E204A, at 23°C in 50 mM Tris (pH 7.4), 100 mM NaCl, and 1 mM EDTA) [Meadows 2007]; 0.73 mM for Gly-Pro-7-amido-4-trifluoromethylcoumarin (mutant enzyme E204A, at 23°C in 50 mM Tris (pH 7.4), 100 mM NaCl, and 1 mM EDTA) [Meadows 2007]; 0.74 mM for acetyl-Gly-Pro-7-amido-4-trifluoromethylcoumarin (mutant enzyme E204Q, at 23°C in 50 mM Tris (pH 7.4), 100 mM NaCl, and 1 mM EDTA) [Meadows 2007]; 0.75 mM for Gly-Pro-7-amido-4-trifluoromethylcoumarin (mutant enzyme E204Q, at 23°C in 50 mM Tris (pH 7.4), 100 mM NaCl, and 1 mM EDTA) [Meadows 2007]; 0.78 mM for acetyl-Gly-Pro-7-amido-4-trifluoromethylcoumarin (mutant enzyme A657D, at 23°C in 50 mM Tris (pH 7.4), 100 mM NaCl, and 1 mM EDTA) [Meadows 2007]; 0.81 mM for acetyl-Gly-Pro-7-amido-4-trifluoromethylcoumarin (mutant enzyme E203A, at 23°C in 50 mM Tris (pH 7.4), 100 mM NaCl, and 1 mM EDTA) [Meadows 2007]
KM in Homo sapiens: 0.84 mM for acetyl-Gly-Pro-7-amido-4-trifluoromethylcoumarin (mutant enzyme Y656F, at 23°C in 50 mM Tris (pH 7.4), 100 mM NaCl, and 1 mM EDTA) [Meadows 2007]; 0.92 mM for Gly-Pro-7-amido-4-trifluoromethylcoumarin (mutant enzyme E203A, at 23°C in 50 mM Tris (pH 7.4), 100 mM NaCl, and 1 mM EDTA) [Meadows 2007]; 1 mM for acetyl-Gly-Pro-7-amido-4-trifluoromethylcoumarin (mutant enzyme A657Q, at 23°C in 50 mM Tris (pH 7.4), 100 mM NaCl, and 1 mM EDTA) [Meadows 2007]; 1.1 mM for Gly-Pro-7-amido-4-trifluoromethylcoumarin (mutant enzyme R123K, at 23°C in 50 mM Tris (pH 7.4), 100 mM NaCl, and 1 mM EDTA) [Meadows 2007]; 1.1 mM for Gly-Pro-7-amido-4-trifluoromethylcoumarin (mutant enzyme Y656F, at 23°C in 50 mM Tris (pH 7.4), 100 mM NaCl, and 1 mM EDTA) [Meadows 2007]; 1.3 mM for acetyl-Gly-Pro-7-amido-4-trifluoromethylcoumarin (mutant enzyme A657F, at 23°C in 50 mM Tris (pH 7.4), 100 mM NaCl, and 1 mM EDTA) [Meadows 2007]; 1.3 mM for Gly-Pro-7-amido-4-trifluoromethylcoumarin (mutant enzyme A657G, at 23°C in 50 mM Tris (pH 7.4), 100 mM NaCl, and 1 mM EDTA) [Meadows 2007]; 1.3 mM for acetyl-Gly-Pro-7-amido-4-trifluoromethylcoumarin (mutant enzyme N704A, at 23°C in 50 mM Tris (pH 7.4), 100 mM NaCl, and 1 mM EDTA) [Meadows 2007]; 1.4 mM for acetyl-Gly-Pro-7-amido-4-trifluoromethylcoumarin (mutant enzyme E203Q/E204Q, at 23°C in 50 mM Tris (pH 7.4), 100 mM NaCl, and 1 mM EDTA) [Meadows 2007]; 1.5 mM for Gly-Pro-7-amido-4-trifluoromethylcoumarin (mutant enzyme E203Q/E204Q, at 23°C in 50 mM Tris (pH 7.4), 100 mM NaCl, and 1 mM EDTA) [Meadows 2007]; 1.8 mM for Gly-Pro-7-amido-4-trifluoromethylcoumarin (mutant enzyme E203Q, at 23°C in 50 mM Tris (pH 7.4), 100 mM NaCl, and 1 mM EDTA) [Meadows 2007]; 2 mM for acetyl-Gly-Pro-7-amido-4-trifluoromethylcoumarin (mutant enzyme A657G, at 23°C in 50 mM Tris (pH 7.4), 100 mM NaCl, and 1 mM EDTA) [Meadows 2007]; 2.3 mM for acetyl-Gly-Pro-7-amido-4-trifluoromethylcoumarin (mutant enzyme E203Q, at 23°C in 50 mM Tris (pH 7.4), 100 mM NaCl, and 1 mM EDTA) [Meadows 2007]; 0.0202 mM for 7-methoxycoumarin-4-acetic acid-DSGETGPA-dinitrophenyl (in 100 mM NaCl, 100 mM Tris, pH 7.8, at 37°C) [Aggarwal 2008]; 0.021 mM for 7-methoxycoumarin-4-acetic acid-DRGETGPA-dinitrophenyl (in 100 mM NaCl, 100 mM Tris, pH 7.8, at 37°C) [Aggarwal 2008]; 0.0238 mM for 7-methoxycoumarin-4-acetic acid-DRGETGP-dinitrophenyl (in 100 mM NaCl, 100 mM Tris, pH 7.8, at 37°C) [Aggarwal 2008]; 0.0269 mM for 7-methoxycoumarin-4-acetic acid-EPGPPGPA-dinitrophenyl (in 100 mM NaCl, 100 mM Tris, pH 7.8, at 37°C) [Aggarwal 2008]
KM in Homo sapiens: 0.0361 mM for 7-methoxycoumarin-4-acetic acid-ASGPAGPA-dinitrophenyl (in 100 mM NaCl, 100 mM Tris, pH 7.8, at 37°C) [Aggarwal 2008]; 0.0371 mM for 7-methoxycoumarin-4-acetic acid-ERGETGPAGG-dinitrophenyl (in 100 mM NaCl, 100 mM Tris, pH 7.8, at 37°C) [Aggarwal 2008]; 0.0396 mM for 7-methoxycoumarin-4-acetic acid-DSGETGP-dinitrophenyl (in 100 mM NaCl, 100 mM Tris, pH 7.8, at 37°C) [Aggarwal 2008]; 0.043 mM for 7-methoxycoumarin-4-acetic acid-ERGETGPAG-dinitrophenyl (in 100 mM NaCl, 100 mM Tris, pH 7.8, at 37°C) [Aggarwal 2008]; 0.046 mM for 7-methoxycoumarin-4-acetic acid-DKGESGPA-dinitrophenyl (in 100 mM NaCl, 100 mM Tris, pH 7.8, at 37°C) [Aggarwal 2008]; 0.051 mM for 7-methoxycoumarin-4-acetic acid-APGSKGDA-dinitrophenyl (in 100 mM NaCl, 100 mM Tris, pH 7.8, at 37°C) [Aggarwal 2008]; 0.0513 mM for 7-methoxycoumarin-4-acetic acid-ERGETGPSG-dinitrophenyl (in 100 mM NaCl, 100 mM Tris, pH 7.8, at 37°C) [Aggarwal 2008]; 0.052 mM for 7-methoxycoumarin-4-acetic acid-VGPAGK-dinitrophenyl (in 100 mM NaCl, 100 mM Tris, pH 7.8, at 37°C) [Aggarwal 2008]; 0.0567 mM for 7-methoxycoumarin-4-acetic acid-ERGETGPA-dinitrophenyl (in 100 mM NaCl, 100 mM Tris, pH 7.8, at 37°C) [Aggarwal 2008]; 0.029 mM for L-Arg-Lys-(4-(4-dimethylaminophenylazo)benzoyl)-Thr-Ser-Gly-Pro-Asn-Gln-Gln-Gln-Glu(5-[(2-aminoethyl)amino]-naphthalene-1-sulfonic acid)-Arg (recombinant enzyme) [O'Brien 2008]; 0.2 mM for Gly-Pro-7-amido-4-trifluoromethylcoumarin (Km above 0.2 mM, wild type enzyme) [O'Brien 2008]; 0.2 mM for L-Ala-Pro-7-amido-4-trifluoromethylcoumarin (Km above 0.2 mM, wild type enzyme) [O'Brien 2008]; 0.323 mM for L-Ala-Pro-7-amido-4-trifluoromethylcoumarin (recombinant enzyme) [O'Brien 2008]; 1 mM for Gly-Pro-7-amido-4-methylcoumarin (Km above 1.0 mM, wild type enzyme) [O'Brien 2008]; 0.026 mM for Arg-Lys(4-(4-dimethylaminophenylazo)benzoyl)-Thr-Ser-Gly-Pro-Asn-Gln-Glu-Gln-Glu(5-[(2-aminoethyl)amino]-naphthalene-1-sulfonic acid)-Arg (pH 7.5, 22°C, APCE) [Lee 2006]; 0.029 mM for Arg-Lys(4-(4-dimethylaminophenylazo)benzoyl)-Thr-Ser-Gly-Pro-Asn-Gln-Glu-Gln-Glu(5-[(2-aminoethyl)amino]-naphthalene-1-sulfonic acid)-Arg (pH 7.5, 22°C, recombinant FAP) [Lee 2006]; 0.101 mM for benzyloxycarbonyl-Gly-Pro-7-amido-4-methylcoumarin (pH 7.5, 22°C, recombinant FAP) [Lee 2006]; 0.124 mM for benzyloxycarbonyl-Gly-Pro-7-amido-4-methylcoumarin (pH 7.5, 22°C, APCE) [Lee 2006]; 0.272 mM for Ala-Pro-7-amido-4-trifluoromethylcoumarin (pH 7.5, 22°C, recombinant FAP) [Lee 2006]; 0.323 mM for Ala-Pro-7-amido-4-trifluoromethylcoumarin (pH 7.5, 22°C, APCE) [Lee 2006]
KM in Homo sapiens: 0.106 mM for Ile-Pro-7-amido-4-trifluoromethylcoumarin (at 23°C in 50 mM Tris-HCl, 100 mM NaCl, 1 mM EDTA, pH 7.4) [Edosada 2006a]; 0.189 mM for Lys-Ala-7-amido-4-trifluoromethylcoumarin (at 23°C in 50 mM Tris-HCl, 100 mM NaCl, 1 mM EDTA, pH 7.4) [Edosada 2006a]; 0.244 mM for Ala-Pro-7-amido-4-trifluoromethylcoumarin (at 23°C in 50 mM Tris-HCl, 100 mM NaCl, 1 mM EDTA, pH 7.4) [Edosada 2006a]; 0.245 mM for Phe-Pro-7-amido-4-trifluoromethylcoumarin (at 23°C in 50 mM Tris-HCl, 100 mM NaCl, 1 mM EDTA, pH 7.4) [Edosada 2006a]; 0.248 mM for Gly-Pro-7-amido-4-trifluoromethylcoumarin (at 23°C in 50 mM Tris-HCl, 100 mM NaCl, 1 mM EDTA, pH 7.4) [Edosada 2006a]; 0.021 mM for MEPLGRQLTSGP-7-amido-4-methylcoumarin (pH 7.5, 22°C) [Lee 2009]; 0.07 mM for MEPLGWQLTSGP-7-amido-4-methylcoumarin (pH 7.5, 22°C) [Lee 2009]; 0.09 mM for benzyloxycarbonyl-Gly-Pro-7-amido-4-methylcoumarin (pH 7.5, 22°C) [Lee 2009]; 0.455 mM for Gly-Pro-7-amido-4-methylcoumarin (pH 7.5, 22°C) [Lee 2009]; 0.0006 mM for Arg-Lys-(4-(4-dimethylaminophenylazo)benzoyl)-Thr-Ser-D-Ser-Pro-Asn-Gln-Glu-Gln-Glu(5-[(2-aminoethyl)amino]naphthalene-1-sulfonic acid)-Arg (23°C) [Edosada 2006b]; 0.0007 mM for Thr-Ala-Gly-Pro-Asn-Gln (23°C) [Edosada 2006b]; 0.0008 mM for Arg-Lys-(4-(4-dimethylaminophenylazo)benzoyl)-Thr-Ser-D-Ala-Pro-Asn-Gln-Glu-Gln-Glu(5-[(2-aminoethyl)amino]naphthalene-1-sulfonic acid)-Arg (23°C) [Edosada 2006b]; 0.0013 mM for Thr-Ser-Gly-Pro-Asn-Gln (23°C) [Edosada 2006b]; 0.0019 mM for Thr-Ser-Gly-Pro-Ser-Gln (23°C) [Edosada 2006b]; 0.0022 mM for Ala-Ser-Gly-Pro-Asn-Gln (23°C) [Edosada 2006b]; 0.0022 mM for Thr-Ser-Gly-Pro-Asn-Ser (23°C) [Edosada 2006b]; 0.0043 mM for Ala-Ser-Gly-Pro-Ser-Ser (23°C) [Edosada 2006b]; 0.213 mM for D-Ala-Pro-7-amido-4-trifluoromethylcoumarin (23°C) [Edosada 2006b]; 0.541 mM for acetyl-D-Ala-Pro-7-amido-4-trifluoromethylcoumarin (23°C) [Edosada 2006b]; 0.053 mM for Tic-Pro-7-amido-4-trifluoromethylcoumarin (in 25 mM sodium phosphate buffer, pH 7.5, containing 1.0 mM EDTA and 2% (v/v) methanol, at 22°C) [Lee 2011]
kcat in Homo sapiens: 2 s-1 for Ala-Pro-4-trifluoromethylcoumarin-7-amide (pH 8.5) [Sun 2002]; 0.03 s-1 for Gly-Pro-7-amido-4-trifluoromethylcoumarin (mutant enzyme A657D, at 23°C in 50 mM Tris (pH 7.4), 100 mM NaCl, and 1 mM EDTA) [Meadows 2007]; 0.05 s-1 for acetyl-Gly-Pro-7-amido-4-trifluoromethylcoumarin (mutant enzyme E203A/E204A, at 23°C in 50 mM Tris (pH 7.4), 100 mM NaCl, and 1 mM EDTA) [Meadows 2007]; 0.09 s-1 for Gly-Pro-7-amido-4-trifluoromethylcoumarin (mutant enzyme A657Q, at 23°C in 50 mM Tris (pH 7.4), 100 mM NaCl, and 1 mM EDTA) [Meadows 2007]; 0.09 s-1 for Gly-Pro-7-amido-4-trifluoromethylcoumarin (mutant enzyme A657V, at 23°C in 50 mM Tris (pH 7.4), 100 mM NaCl, and 1 mM EDTA) [Meadows 2007]; 0.12 s-1 for Gly-Pro-7-amido-4-trifluoromethylcoumarin (mutant enzyme N704A, at 23°C in 50 mM Tris (pH 7.4), 100 mM NaCl, and 1 mM EDTA) [Meadows 2007]; 0.13 s-1 for acetyl-Gly-Pro-7-amido-4-trifluoromethylcoumarin (mutant enzyme E204D, at 23°C in 50 mM Tris (pH 7.4), 100 mM NaCl, and 1 mM EDTA) [Meadows 2007]; 0.15 s-1 for Gly-Pro-7-amido-4-trifluoromethylcoumarin (mutant enzyme Y656F, at 23°C in 50 mM Tris (pH 7.4), 100 mM NaCl, and 1 mM EDTA) [Meadows 2007]; 0.19 s-1 for Gly-Pro-7-amido-4-trifluoromethylcoumarin (mutant enzyme E203D, at 23°C in 50 mM Tris (pH 7.4), 100 mM NaCl, and 1 mM EDTA) [Meadows 2007]; 0.19 s-1 for Gly-Pro-7-amido-4-trifluoromethylcoumarin (mutant enzyme E204Q, at 23°C in 50 mM Tris (pH 7.4), 100 mM NaCl, and 1 mM EDTA) [Meadows 2007]; 0.2 s-1 for acetyl-Gly-Pro-7-amido-4-trifluoromethylcoumarin (mutant enzyme A657F, at 23°C in 50 mM Tris (pH 7.4), 100 mM NaCl, and 1 mM EDTA) [Meadows 2007]; 0.26 s-1 for Gly-Pro-7-amido-4-trifluoromethylcoumarin (mutant enzyme E203A, at 23°C in 50 mM Tris (pH 7.4), 100 mM NaCl, and 1 mM EDTA) [Meadows 2007]; 0.28 s-1 for Gly-Pro-7-amido-4-trifluoromethylcoumarin (mutant enzyme E204A, at 23°C in 50 mM Tris (pH 7.4), 100 mM NaCl, and 1 mM EDTA) [Meadows 2007]; 0.29 s-1 for Gly-Pro-7-amido-4-trifluoromethylcoumarin (mutant enzyme A657T, at 23°C in 50 mM Tris (pH 7.4), 100 mM NaCl, and 1 mM EDTA) [Meadows 2007]; 0.33 s-1 for Gly-Pro-7-amido-4-trifluoromethylcoumarin (mutant enzyme E204D, at 23°C in 50 mM Tris (pH 7.4), 100 mM NaCl, and 1 mM EDTA) [Meadows 2007]; 0.36 s-1 for acetyl-Gly-Pro-7-amido-4-trifluoromethylcoumarin (mutant enzyme E203D, at 23°C in 50 mM Tris (pH 7.4), 100 mM NaCl, and 1 mM EDTA) [Meadows 2007]; 0.37 s-1 for acetyl-Gly-Pro-7-amido-4-trifluoromethylcoumarin (mutant enzyme E203A, at 23°C in 50 mM Tris (pH 7.4), 100 mM NaCl, and 1 mM EDTA) [Meadows 2007]
kcat in Homo sapiens: 0.37 s-1 for acetyl-Gly-Pro-7-amido-4-trifluoromethylcoumarin (mutant enzyme Y656F, at 23°C in 50 mM Tris (pH 7.4), 100 mM NaCl, and 1 mM EDTA) [Meadows 2007]; 0.4 s-1 for acetyl-Gly-Pro-7-amido-4-trifluoromethylcoumarin (mutant enzyme R123K, at 23°C in 50 mM Tris (pH 7.4), 100 mM NaCl, and 1 mM EDTA) [Meadows 2007]; 0.45 s-1 for acetyl-Gly-Pro-7-amido-4-trifluoromethylcoumarin (mutant enzyme E204A, at 23°C in 50 mM Tris (pH 7.4), 100 mM NaCl, and 1 mM EDTA) [Meadows 2007]; 0.46 s-1 for Gly-Pro-7-amido-4-trifluoromethylcoumarin (mutant enzyme A657S, at 23°C in 50 mM Tris (pH 7.4), 100 mM NaCl, and 1 mM EDTA) [Meadows 2007]; 0.47 s-1 for acetyl-Gly-Pro-7-amido-4-trifluoromethylcoumarin (mutant enzyme R123A, at 23°C in 50 mM Tris (pH 7.4), 100 mM NaCl, and 1 mM EDTA) [Meadows 2007]; 0.48 s-1 for acetyl-Gly-Pro-7-amido-4-trifluoromethylcoumarin (mutant enzyme R123M, at 23°C in 50 mM Tris (pH 7.4), 100 mM NaCl, and 1 mM EDTA) [Meadows 2007]; 0.6 s-1 for acetyl-Gly-Pro-7-amido-4-trifluoromethylcoumarin (mutant enzyme E204Q, at 23°C in 50 mM Tris (pH 7.4), 100 mM NaCl, and 1 mM EDTA) [Meadows 2007]; 0.71 s-1 for Gly-Pro-7-amido-4-trifluoromethylcoumarin (mutant enzyme E203D/E204D, at 23°C in 50 mM Tris (pH 7.4), 100 mM NaCl, and 1 mM EDTA) [Meadows 2007]; 0.94 s-1 for acetyl-Gly-Pro-7-amido-4-trifluoromethylcoumarin (mutant enzyme A657V, at 23°C in 50 mM Tris (pH 7.4), 100 mM NaCl, and 1 mM EDTA) [Meadows 2007]; 1.2 s-1 for Gly-Pro-7-amido-4-trifluoromethylcoumarin (mutant enzyme R123K, at 23°C in 50 mM Tris (pH 7.4), 100 mM NaCl, and 1 mM EDTA) [Meadows 2007]; 1.4 s-1 for acetyl-Gly-Pro-7-amido-4-trifluoromethylcoumarin (mutant enzyme E203D/E204D, at 23°C in 50 mM Tris (pH 7.4), 100 mM NaCl, and 1 mM EDTA) [Meadows 2007]; 1.7 s-1 for Gly-Pro-7-amido-4-trifluoromethylcoumarin (mutant enzyme R123A, at 23°C in 50 mM Tris (pH 7.4), 100 mM NaCl, and 1 mM EDTA) [Meadows 2007]; 1.8 s-1 for acetyl-Gly-Pro-7-amido-4-trifluoromethylcoumarin (mutant enzyme A657G, at 23°C in 50 mM Tris (pH 7.4), 100 mM NaCl, and 1 mM EDTA) [Meadows 2007]; 2 s-1 for acetyl-Gly-Pro-7-amido-4-trifluoromethylcoumarin (mutant enzyme A657Q, at 23°C in 50 mM Tris (pH 7.4), 100 mM NaCl, and 1 mM EDTA) [Meadows 2007]; 2.1 s-1 for Gly-Pro-7-amido-4-trifluoromethylcoumarin (mutant enzyme R123M, at 23°C in 50 mM Tris (pH 7.4), 100 mM NaCl, and 1 mM EDTA) [Meadows 2007]; 4.5 s-1 for acetyl-Gly-Pro-7-amido-4-trifluoromethylcoumarin (mutant enzyme A657T, at 23°C in 50 mM Tris (pH 7.4), 100 mM NaCl, and 1 mM EDTA) [Meadows 2007]
kcat in Homo sapiens: 4.7 s-1 for acetyl-Gly-Pro-7-amido-4-trifluoromethylcoumarin (mutant enzyme A657S, at 23°C in 50 mM Tris (pH 7.4), 100 mM NaCl, and 1 mM EDTA) [Meadows 2007]; 5.6 s-1 for Gly-Pro-7-amido-4-trifluoromethylcoumarin (wild type enzyme, at 23°C in 50 mM Tris (pH 7.4), 100 mM NaCl, and 1 mM EDTA) [Meadows 2007]; 7.7 s-1 for acetyl-Gly-Pro-7-amido-4-trifluoromethylcoumarin (wild type enzyme, at 23°C in 50 mM Tris (pH 7.4), 100 mM NaCl, and 1 mM EDTA) [Meadows 2007]; 8.9 s-1 for acetyl-Gly-Pro-7-amido-4-trifluoromethylcoumarin (mutant enzyme A657N, at 23°C in 50 mM Tris (pH 7.4), 100 mM NaCl, and 1 mM EDTA) [Meadows 2007]; 14 s-1 for acetyl-Gly-Pro-7-amido-4-trifluoromethylcoumarin (mutant enzyme A657D, at 23°C in 50 mM Tris (pH 7.4), 100 mM NaCl, and 1 mM EDTA) [Meadows 2007]; 0.003 s-1 for 7-methoxycoumarin-4-acetic acid-DRGETGP-dinitrophenyl (in 100 mM NaCl, 100 mM Tris, pH 7.8, at 37°C) [Aggarwal 2008]; 0.003 s-1 for 7-methoxycoumarin-4-acetic acid-DSGETGP-dinitrophenyl (in 100 mM NaCl, 100 mM Tris, pH 7.8, at 37°C) [Aggarwal 2008]; 0.015 s-1 for 7-methoxycoumarin-4-acetic acid-APGSKGDA-dinitrophenyl (in 100 mM NaCl, 100 mM Tris, pH 7.8, at 37°C) [Aggarwal 2008]; 0.059 s-1 for 7-methoxycoumarin-4-acetic acid-DSGETGPA-dinitrophenyl (in 100 mM NaCl, 100 mM Tris, pH 7.8, at 37°C) [Aggarwal 2008]; 0.067 s-1 for 7-methoxycoumarin-4-acetic acid-DKGESGPA-dinitrophenyl (in 100 mM NaCl, 100 mM Tris, pH 7.8, at 37°C) [Aggarwal 2008]; 0.079 s-1 for 7-methoxycoumarin-4-acetic acid-ERGETGPAGG-dinitrophenyl (in 100 mM NaCl, 100 mM Tris, pH 7.8, at 37°C) [Aggarwal 2008]; 0.081 s-1 for 7-methoxycoumarin-4-acetic acid-DRGETGPA-dinitrophenyl (in 100 mM NaCl, 100 mM Tris, pH 7.8, at 37°C) [Aggarwal 2008]; 0.095 s-1 for 7-methoxycoumarin-4-acetic acid-VGPAGK-dinitrophenyl (in 100 mM NaCl, 100 mM Tris, pH 7.8, at 37°C) [Aggarwal 2008]; 0.115 s-1 for 7-methoxycoumarin-4-acetic acid-EPGPPGPA-dinitrophenyl (in 100 mM NaCl, 100 mM Tris, pH 7.8, at 37°C) [Aggarwal 2008]; 0.121 s-1 for 7-methoxycoumarin-4-acetic acid-ERGETGPAG-dinitrophenyl (in 100 mM NaCl, 100 mM Tris, pH 7.8, at 37°C) [Aggarwal 2008]; 0.141 s-1 for 7-methoxycoumarin-4-acetic acid-ERGETGPA-dinitrophenyl (in 100 mM NaCl, 100 mM Tris, pH 7.8, at 37°C) [Aggarwal 2008]; 0.196 s-1 for 7-methoxycoumarin-4-acetic acid-ASGPAGPA-dinitrophenyl (in 100 mM NaCl, 100 mM Tris, pH 7.8, at 37°C) [Aggarwal 2008]; 0.268 s-1 for 7-methoxycoumarin-4-acetic acid-ERGETGPSG-dinitrophenyl (in 100 mM NaCl, 100 mM Tris, pH 7.8, at 37°C) [Aggarwal 2008]

References:
[Park 1999] Park, J.E.; Lenter, M.C.; Zimmermann, R.N.; Garin-Chesa, P.; Old, L.J.; Rettig, W.J. Fibroblast activation protein, a dual specificity serine protease expressed in reactive human tumor stromal fibroblasts (1999), J. Biol. Chem., 274, 36505-36512.
[Sun 2002] Sun, S.; Albright, C.F.; Fish, B.H.; George, H.J.; Selling, B.H.; Hollis, G.F.; Wynn, R. Expression, purification, and kinetic characterization of full-length human fibroblast activation protein (2002), Protein Expr. Purif., 24, 274-281.
[Gilmore 2006] Gilmore, B.F.; Lynas, J.F.; Scott, C.J.; McGoohan, C.; Martin, L.; Walker, B. Dipeptide proline diphenyl phosphonates are potent, irreversible inhibitors of seprase (FAPalpha) (2006), Biochem. Biophys. Res. Commun., 346, 436-446.
[Meadows 2007] Meadows, S.A.; Edosada, C.Y.; Mayeda, M.; Tran, T.; Quan, C.; Raab, H.; Wiesmann, C.; Wolf, B.B. Ala657 and conserved active site residues promote fibroblast activation protein endopeptidase activity via distinct mechanisms of transition state stabilization (2007), Biochemistry, 46, 4598-4605.
[Aggarwal 2008] Aggarwal, S.; Brennen, W.N.; Kole, T.P.; Schneider, E.; Topaloglu, O.; Yates, M.; Cotter, R.J.; Denmeade, S.R. Fibroblast activation protein peptide substrates identified from human collagen I derived gelatin cleavage sites (2008), Biochemistry, 47, 1076-1086.
[O'Brien 2008] O'Brien, P.; O'Connor, B.F. Seprase: An overview of an important matrix serine protease (2008), Biochim. Biophys. Acta, 1784, 1130-1145.
[Tran 2007] Tran, T.; Quan, C.; Edosada, C.Y.; Mayeda, M.; Wiesmann, C.; Sutherlin, D.; Wolf, B.B. Synthesis and structure-activity relationship of N-acyl-Gly-, N-acyl-Sar- and N-blocked-boroPro inhibitors of FAP, DPP4, and POP (2007), Bioorg. Med. Chem. Lett., 17, 1438-1442.
[Lee 2006] Lee, K.N.; Jackson, K.W.; Christiansen, V.J.; Lee, C.S.; Chun, J.; McKee, P.A. Antiplasmin-cleaving enzyme is a soluble form of fibroblast activation protein (2006), Blood, 107, 1397-1404.
[Edosada 2006a] Edosada, C.Y.; Quan, C.; Wiesmann, C.; Tran, T.; Sutherlin, D.; Reynolds, M.; Elliott, J.M.; Raab, H.; Fairbrother, W.; Wolf, B.B. Selective inhibition of fibroblast activation protein protease based on dipeptide substrate specificity (2006), J. Biol. Chem., 281, 7437-7444.
[Lee 2009] Lee, K.N.; Jackson, K.W.; Terzyan, S.; Christiansen, V.J.; McKee,P.A. Using substrate specificity of antiplasmin-cleaving enzyme for fibroblast activation protein inhibitor design (2009), Biochemistry, 48, 5149-5158.
[Edosada 2006b] Edosada, C.Y.; Quan, C.; Tran, T.; Pham, V.; Wiesmann, C.; Fairbrother, W.; Wolf, B.B. Peptide substrate profiling defines fibroblast activation protein as an endopeptidase of strict Gly(2)-Pro(1)-cleaving specificity (2006), FEBS Lett., 580, 1581-1586.
[Lee 2011] Lee, K.; Jackson, K.; Christiansen, V.; Dolence, E.; Mckee, P. Enhancement of fibrinolysis by inhibiting enzymatic cleavage of precursor alpha2-antiplasmin (2011), J. Thromb. Haemost., 9, 987-996.
[Jansen 2013] Jansen, K.; De Winter, H.; Heirbaut, L.; Cheng, J.; Joossens, J.; Lambeir, A.; De Meester, I.; Augustyns, K.; Van Der Veken, P. Selective inhibitors of fibroblast activation protein (FAP) with a xanthine scaffold (2013), MedChemComm, 5, 1700-1707.